MIR7515HG (Homo sapiens): relations recorded in Comparative Toxicogenomics Database

MIR7515HG is affected by propofol [PMID 35238236].